Time to put the mammillothalamic pathway into context
Time to put the mammillothalamic pathway into context. Christopher M. Dillingham, et al. Neurosci Biobehav Rev. 2021 Feb;121:60-74. PMC8137464, F4

A possible route through which the medial mammillary bodies (MBs) and their projections to the anterior thalamic nuclei might influence contextual representations in the hippocampal formation. a, As well as head direction cells, anteroventral (AV) and anteromedial (AM) thalamic nuclei contain a high proportion of theta entrained neurons, a proportion of which encode direction through through the frequency of theta bursting (). The medial MBs also house a high proportion of theta entrained neurons as well as those that are correlated with running speed, and angular head velocity. If it is the case that AM/AV activity is driven by the MBs, ascending MB activity may influence parahippocampal periodic tuning through modulation of thalamic directionally/velocity controlled oscillators; activity which is critical to oscillatory interference models of entorhinal (EC) grid cell periodicity (b; see ); Direct (AM-EC) and indirect (AV-subiculum-EC) thalamic influence over the EC may in turn modulate theta frequency/cycle asymmetry () and the related fast gamma low gamma ratio (which are dominant in the descending and ascending phase of the theta cycle, respectively) in CA1. The fast gamma (EC-CA1 derived), slow gamma (CA3-CA1 derived) ratio is thought to reflect a variable focus on prospective (future action) planning (fast gamma dominant) vs. current position encoding (slow gamma dominant).
